# Probable palmitoyltransferase ZDHHC16 (gene ZDHHC16, UniProt Q58CU4, BMDBP00251)

Organism: Bos taurus
Type: enzyme
EC: 2.3.1.225
General function: Involved in acyltransferase activity
Specific function: Palmitoyl acyltransferase that mediates palmitoylation of proteins such as PLN and ZDHHC6 (By similarity). Required during embryonic heart development and cardiac function, possibly by mediating palmitoylation of PLN, thereby affecting PLN phosphorylation and homooligomerization (By similarity). Also required for eye development (By similarity). Palmitoylates ZDHHC6, affecting the quaternary assembly of ZDHHC6, its localization, stability and function (By similarity). May play a role in DNA damage response (By similarity). May be involved in apoptosis regulation (By similarity). Involved in the proliferation of neural stem cells by regulating the FGF/ERK pathway (By similarity).

## Associated metabolites
Palmityl-CoA